Organism: Arabidopsis thaliana
Source: PlantGSEA

Genes (28):
ABCG1 ABCG10 ABCG11 ABCG12 ABCG13 ABCG14 ABCG15 ABCG16 ABCG17 ABCG18 ABCG19 ABCG2 ABCG20 ABCG21 ABCG22 ABCG23 ABCG24 ABCG25 ABCG26 ABCG27 ABCG28 ABCG3 ABCG4 ABCG5 ABCG6
ABCG7 ABCG8 ABCG9

Set: ABC_SUPERFAMILY_WBC_SUBFAMILY
ABC Superfamily ,WBC subfamily
Collection: other
